Col16a1
Organism: Mus musculus
Protein name: Collagen alpha-1(XVI) chain

Receptors in cell-cell communication lists:
Itga1+Itgb1: listed by LIANA mouse consensus
Itga10+Itgb1: listed by LIANA mouse consensus
Itga11+Itgb1: listed by LIANA mouse consensus
Itga2+Itgb1: listed by LIANA mouse consensus
Itgb1 (Integrin beta-1): listed by OmniPath ligrecextra; PMID 32196115